Receptor: Acvr1b+Bmpr2
Organism: Mus musculus

Ligands in cell-cell communication lists:
Gdf9 (Growth/differentiation factor 9): listed by CellChatDB v2, LIANA mouse consensus; GDF signalling; secreted signaling; KEGG: mmu04350